Ligand: XR8-24
Type: synthetic organic

Targets:
CoV Papain-like protease (inhibitor, binding; pKd 6.4; sars-cov-2; PMID 34665619)
CoV Papain-like protease (inhibitor, inhibition; pIC50 6.4; sars-cov-2; PMID 34665619)